Reaction: Heparan sulfate, degradation product 1 + sulfate = Heparan sulfate, free chain + H2O
Not balanced or not checked.

The same reaction in each source database:
- BiGG: H+ + Heparan sulfate, degradation product 1 + Sulfate = H2O H2O + Heparan sulfate, free chain

Names: N-acetylglucosamine-6-sulfatase, lysosomal

Source identifiers: BiGG S6TASE1ly
MetaNetX MNXR104219
